TFIIH transcription factor subcomplex, p63-specific
Homo sapiens, CORUM

Functions: nucleus; DNA-templated transcription
Cell line: HeLa cells
Purification: coimmunoprecipitation; cosedimentation through density gradient
Reference: PMID 9130708

Subunits (5):
- CCNH (cyclin H): Cyclin-H
- CDK7 (cyclin dependent kinase 7): Cyclin-dependent kinase 7
- ERCC2 (ERCC excision repair 2, TFIIH core complex helicase subunit): General transcription and DNA repair factor IIH helicase subunit XPD
- ERCC3 (ERCC excision repair 3, TFIIH core complex helicase subunit): General transcription and DNA repair factor IIH helicase/translocase subunit XPB
- MNAT1 (MNAT1 component of CDK activating kinase): CDK-activating kinase assembly factor MAT1
